MicroRNAs and their regulatory networks in Chinese Gushi chicken abdominal adipose tissue during postnatal late development
MicroRNAs and their regulatory networks in Chinese Gushi chicken abdominal adipose tissue during postnatal late development. Yi Chen, et al. BMC Genomics. 2019;20:778. PMC6815035, F7

The miRNA–mRNA interaction networks containing two matrix connectivity (a) and (b) represent the miRNA–mRNA interaction networks with three cell junction (focal adhesion, ECM-receptor interaction, gap junction) and two matrix connectivity (tight junction, and adherens junction) related pathways, respectively. The dot indicates miRNA, and the box indicates a target gene that had a negative correlation with a given miRNA. Red indicates up-regulated, green indicates down-regulated, and yellow indicates a miRNA that was up-regulated in a given comparison combination and was down-regulated in other comparison combinations. The five pathways are focal adhesion, ECM-receptor interaction, gap junction, tight junction, and adherens junction. The miRNA–mRNA pairs in each pathway are shown in Additional file : Table S3

Possible Homo sapiens genes, matched automatically to the figure's text: PDGFB, MYLK2, PDGFRA
